OVOL3 (Homo sapiens): relations recorded in Comparative Toxicogenomics Database

OVOL3 is affected by N(alpha)-methyl-L-tryptophan [PMID 31054353]; aristolochic acid A [PMID 33212167].